boc (ZFIN:ZDB-GENE-030131-6560)
Organism: Danio rerio
Type: Gene Ontology causal activity model

Annotated activities:
- boc has identical protein binding [PMID 18296487]
- boc acts causally upstream of or within axon guidance [PMID 15776441]
- boc acts causally upstream of or within retinal ganglion cell axon guidance [PMID 9007260]
- boc acts causally upstream of or within regulation of smoothened signaling pathway [PMID 21115611]
- boc has protein binding [PMID 18296487]